# CD1A
Organism: Homo sapiens
Identifier: P06126
Protein name: T-cell surface glycoprotein CD1a

Regulation collected from pathway and interaction resources:
B2M (Beta-2-microglobulin) acts on CD1A [CellTalkDB, Cellinker, Fantom5, HINT, HPRD, IntAct, Lit-BM-17, Ramilowski2015, SPIKE, STRING, connectomeDB2020, iTALK; PMID 12833155, 15723809, 25642819, 27548435, 31901073, 33961028, 35790773, 36550321, 16189514]
Signalling regulators without a cited paper, each activates CD1A: CSF2 [Wang]
CREB1 (Cyclic AMP-responsive element-binding protein 1) represses transcription of CD1A [ExTRI, NTNU.Curated; PMID 17082618]
RUNX1 (Runt-related transcription factor 1) regulates transcription of CD1A [JASPAR, PAZAR, DoRothEA confidence C; PMID 20019798]
Binding partners, no direction known: JUN [KEGG]

Intercellular roles and location: cell surface, ecm, extracellular, intracellular, plasma membrane, plasma membrane transmembrane, receptor, transmembrane, transmembrane predicted